Autographiviridae probable scaffold protein Gp13
KEGG ortholog K26948
Symbol: gp13

Pathways:
Virion - Bacteriophages T4 and T7 (map03259)

Functional classification:
KEGG Orthology (KO) > Brite Hierarchies > Viral protein families > Viral proteins
Viral proteins > dsDNA viruses (phages) > Escherichia phage

References:
Dunn JJ and Studier FW. Complete nucleotide sequence of bacteriophage T7 DNA and the locations of T7 genetic elements. J Mol Biol 166:477-535 (1983) PMID:6864790
Kemp P et al. Changes in bacteriophage T7 virion structure at the initiation of infection. Virology 340:307-17 (2005) doi:10.1016/j.virol.2005.06.039
